Text mining of the figure suggests these Homo sapiens genes: CAMP

Caption: Schematic Model of TRPS1–PDE4D Axis-Mediated Paclitaxel Resistance and Reversal Mechanism. (Left) In TRPS1-low TNBC cells, PDE4D is minimally expressed, allowing paclitaxel to stabilize microtubules and induce apoptosis. (Right) In TRPS1-high TNBC cells, TRPS1 upregulates PDE4D, promoting resistance through two synergistic mechanisms: (1) Survival signaling activation – PDE4D degrades cAMP, suppresses PKA, and activates the PI3K–AKT pathway; (2) Microtubule destabilization – PDE4D binds α-tubulin, locally depleting cAMP and blocking paclitaxel-induced microtubule stabilization. Activated AKT reinforces PDE4D–microtubule binding, forming a feedforward loop. Roflumilast restores cAMP levels, inhibits AKT, and detaches PDE4D from microtubules, re-sensitizing TRPS1-high cells to paclitaxel
Paper: TRPS1 confers paclitaxel resistance in TNBC through dual activation of the PDE4D–cAMP–AKT pathway and microtubule destabilization. Xin He, et al. Breast Cancer Res. 2026 Jan 20;28(NA). PMC12903692, F8
Pathway figure: TRPS1–PDE4D Axis-Mediated Paclitaxel Resistance and Reversal Mechanism
